heptadecanoate (C17:0) (cpd15609) in ModelSEED biochemistry

formula C17H33O2, charge -1, mass 269.0

BiGG hpdca

Formed in:
- H2O + NAD + heptadecanal <=> NADH + 2 H+ + heptadecanoate (C17:0) (rxn09963)
- H+ [outside] + heptadecanoate (C17:0) [outside] <=> H+ [inside] + heptadecanoate (C17:0) [inside] (rxn13478)
Consumed in:
- 7 H2O + ATP + 7 NAD + 8 CoA + 7 FAD + heptadecanoate (C17:0) <=> 7 NADH + PPi + AMP + 7 Acetyl-CoA + 7 H+ + Propionyl-CoA + 7 FADH2 (rxn13472)